Organism: Homo sapiens
Source: CORUM
Cell line: HeLa cells
Purification: coimmunoprecipitation
Reference: PMID 31402609

Subunits (2):
- GOLGA7B (golgin A7 family member B): Golgin subfamily A member 7B
- ZDHHC5 (zDHHC palmitoyltransferase 5): Palmitoyltransferase ZDHHC5

Complex: GOLGA7B-ZDHHC5 complex
To confirm that the interaction of DHHC5 and Golga7b occurs in vivo, the authors performed immunoprecipitations of endogenous DHHC5 and Golga7b from a mouse forebrain lysate.
Functions: desmosome assembly; plasma membrane; cell adhesion; palmitoyltransferase activity; protein palmitoylation
